Caption: Schematic diagram showing the two major insulin signaling pathways and the role of Mg2+ in metabolic signaling. The Ras/MAPK pathway regulates gene expression and insulin-associated mitogenic effects. The PI3K/Akt kinase pathway regulates the metabolic actions of insulin, which include glucose uptake by GLUT4 mobilization, glycogen and protein synthesis, and lipogenesis. Intracellular Mg2+ concentrations are critical for the phosphorylation of INSR and the activity of other signal kinases, where Mg2+ operates together with ATP as a kinase substrate. Mg2+ may exert regulatory influence on TK of INSR and other enzymes, mediating the metabolic effects of insulin. Legend: TK, tyrosine kinase; IRS, insulin receptor substrate; PI3K, phosphatidylinositol-4,5-bisphosphate-3-kinase; PDK1, 3-phosphoinositide dependent protein kinase-1; Akt, protein kinase B; Shc, SH2 domain-containing protein; SOS, son of sevenless; MEK, mitogen-activated extracellular signal-regulated kinase; ERK1/2, extracellular signal-regulated kinase 1/2; MgATP, Mg2+-ATP complex; Mg2+, magnesium.
Paper: Effects of Magnesium Deficiency on Mechanisms of Insulin Resistance in Type 2 Diabetes: Focusing on the Processes of Insulin Secretion and Signaling. Krasimir Kostov. Int J Mol Sci. 2019 Mar;20(6):1351. PMC6470576, F2
Pathway figure: Schematic diagram showing the two major insulin signaling pathways and the role of Mg2+ in metabolic signaling
